Unmet Clinical Needs in the Treatment of Patients with Thyroid Cancer
Unmet Clinical Needs in the Treatment of Patients with Thyroid Cancer. Won Bae Kim, et al. Endocrinol Metab (Seoul). 2020 Mar;35(1):14-25. PMC7090306, F5

. Summary of changes in the metabolic characteristics of cancer cells. Red arrows indicate increased activity of various metabolic pathways in cancer. HK, hexokinase; Gluc-6-phosphate, glucose-6-phosphate; PPP, pentose phosphate pathway; 3PG, 3-phosphoglycerate; AcCoA, acetyl coenzyme A; TCA, tricarboxylic acid; αKG, alpha-ketoglutarate; Gln, glutamate; Glu, glutamine.

Text mining of the figure suggests these Homo sapiens genes: HK1
